Pathway: pentose phosphate pathway
Organism: Helicobacter pylori (strain P12)

Class: Carbohydrate degradation

Sub-pathway: D-glyceraldehyde 3-phosphate and beta-D-fructose 6-phosphate from D-ribose 5-phosphate and D-xylulose 5-phosphate (non-oxidative stage)
Step 2 of 3: Transaldolase, gene tal (HPP12_1473), UniProt B6JNZ3, EC 2.2.1.2
  D-sedoheptulose 7-phosphate + D-glyceraldehyde 3-phosphate = D-erythrose 4-phosphate + beta-D-fructose 6-phosphate [RHEA:17053]
  Location: Cytoplasm
  Evidence for the pathway: by sequence model
